PPA1 Promotes Breast Cancer Proliferation and Metastasis Through PI3K/AKT/GSK3B Signaling Pathway
PPA1 Promotes Breast Cancer Proliferation and Metastasis Through PI3K/AKT/GSK3β Signaling Pathway. Chunlei Guo, et al. Front Cell Dev Biol. 2021;9:730558. PMC8476924, F7

Proposed model illustrating the role of PPA1 in promoting breast cancer proliferation and metastasis.

Text mining of the figure suggests these Homo sapiens genes: SNAI2, PPA1, PIK3CA, PIK3CB, PIK3CD, PIK3CG, PIK3R3, PIK3R4, PIK3R5, PIK3R6, PIK3R1, PIK3R2, AKT1, AKT2, AKT3, CDH1, FZR1, ITK, SLC22A3
